A KEGG ortholog group

Pathways
  Oxidative phosphorylation (map00190)
  Metabolic pathways (map01100)
  Thermogenesis (map04714)
  Retrograde endocannabinoid signaling (map04723)
  Non-alcoholic fatty liver disease (map04932)
  Alzheimer disease (map05010)
  Parkinson disease (map05012)
  Amyotrophic lateral sclerosis (map05014)
  Huntington disease (map05016)
  Prion disease (map05020)
  Pathways of neurodegeneration - multiple diseases (map05022)
  Chemical carcinogenesis - reactive oxygen species (map05208)
  Diabetic cardiomyopathy (map05415)

Modules
  NADH dehydrogenase (ubiquinone) 1 beta subcomplex (M00147)

This ortholog is NADH dehydrogenase (ubiquinone) 1 beta subcomplex subunit 6.
KEGG ortholog K03962
Symbol: NDUFB6

Genes in model organisms
  Homo sapiens (human): NDUFB6
  Mus musculus (house mouse): Ndufb6
  Drosophila melanogaster (fruit fly): ND-B17
  Caenorhabditis elegans (nematode): ndub-6
  Rattus norvegicus (rat): Ndufb6
  Danio rerio (zebrafish): ndufb6

Cross-references
  TC: 3.D.1.6

References
  Smeitink J et al. Molecular characterization and mutational analysis of the human B17 subunit of the mitochondrial respiratory chain complex I. Hum Genet 103:245-50 (1998) PMID:9760212
